Relations of Homo sapiens FBXL12 in Comparative Toxicogenomics Database, through Pathway Commons

FBXL12 is affected by (-)-epigallocatechin 3-gallate [PMID 22079256]; Lactic Acid [PMID 30851411]; N(alpha)-methyl-L-tryptophan [PMID 31054353]; Zinc deficiency [PMID 18593933]; aristolochic acid A [PMID 33212167]; asbestos [PMID 17297452]; cyclosporin A [PMID 25562108]; disodium selenite [PMID 18175754]; methyl methanesulfonate [PMID 23649840]; potassium chromate [PMID 22079256]; rotenone [PMID 33512557]; sunitinib [PMID 31533062].